L-threonine degradation via propanoate pathway in Salmonella typhimurium (strain D23580)

Class: Amino-acid degradation

Sub-pathway: propanoate from L-threonine
Step 4 of 4: Propionate kinase, gene tdcD (STMMW_32421), UniProt C9XHG0, EC 2.7.2.15
  propanoate + ATP = propanoyl phosphate + ADP [RHEA:23148]
  Cofactors: Mg(2+)
  Evidence for the pathway: by sequence model
